Fe-enterochlin (cpd03726) in ModelSEED biochemistry

formula C30H27FeN3O15, charge 3, mass 725.0; SMILES O=C(N[C@H]1COC(=O)[C@@H](NC(=O)c2cccc(O)c2O)COC(=O)[C@@H](NC(=O)c2cccc(O)c2O)COC1=O)c1cccc(O)c1O.[Fe+3]; InChIKey NGILTSZTOFYVBF-UVJOBNTFSA-N

Synonyms: Fe-enterobactin

KEGG C06230; BiGG feenter

Formed in:
- H2O [inside] + ATP [inside] + Fe-enterochlin [outside] => ADP [inside] + Phosphate [inside] + H+ [inside] + Fe-enterochlin [inside] (rxn05190)
- Enterobactin + Fe+3 <=> Fe-enterochlin (rxn08502)
- H+ [outside] + Fe-enterochlin [third compartment] <=> H+ [inside] + Fe-enterochlin [outside] (rxn08507)
Consumed in:
- 3 H2O + Fe-enterochlin <=> 3 H+ + Fe+3 + 3 2,3-dihydroxybenzoylserine (rxn08422)
- FADH2 + 2 Fe-enterochlin => FAD + 2 H+ + 2 Enterobactin + 2 Fe+2 (rxn08503)
- FMNH2 + 2 Fe-enterochlin => FMN + 2 H+ + 2 Enterobactin + 2 Fe+2 (rxn08504)
- Reduced riboflavin + 2 Fe-enterochlin <=> 2 H+ + Riboflavin + 2 Enterobactin + 2 Fe+2 (rxn08505)